Organism: Pseudomonas aeruginosa PAO1
Location: Cytoplasmic Membrane
General function: lipid metabolic process

Protein: hypothetical protein (PA5102)